MNXR148623: N-formyl-L-methionylaminoacyl-tRNA amidohydrolase

Reaction: H(+) (MNXM1) + formate (MNXM39) + L-Methionylaminoacyl-tRNA (MNXM732054) = N-Formyl-L-methionylaminoacyl-tRNA (MNXM729183) + H2O (WATER)
Mass and charge balanced.
Compounds:
- H(+) (MNXM1; mnx:PROTON), H, charge 1, SMILES [H+]
- formate (MNXM39; chebi:15740), CHO2, charge -1, SMILES [H]C(=O)[O-]
- L-Methionylaminoacyl-tRNA (MNXM732054; keggC:C03617), C22H36N2O18P2S*4, charge 0, SMILES [*][C@H](NC(=O)[C@@H](N)CCSC)C(=O)O[C@H]1[C@@H](O)[C@H]([*])O[C@@H]1COP(=O)(O)O[C@H]1[C@@H](O)[C@H]([*])O[C@@H]1COP(=O)(O)O[C@H]1[C@@H](O)[C@H]([*])O[C@@H]1CO
- N-Formyl-L-methionylaminoacyl-tRNA (MNXM729183; keggC:C04258), C23H36N2O19P2S*4, charge 0, SMILES [*]C(NC(=O)[C@H](CCSC)NC=O)C(=O)O[C@H]1[C@@H](O)[C@H]([*])O[C@@H]1COP(=O)(O)O[C@H]1[C@@H](O)[C@H]([*])O[C@@H]1COP(=O)(O)O[C@H]1[C@@H](O)[C@H]([*])O[C@@H]1CO
- H2O (WATER; mnx:WATER), H2O, charge 0, SMILES [H]O[H]
EC numbers: 3.5.1.88 (peptide deformylase)

The same reaction in each source database:
- KEGG R04268 (N-formyl-L-methionylaminoacyl-tRNA amidohydrolase): N-Formyl-L-methionylaminoacyl-tRNA + H2O <=> Formate + L-Methionylaminoacyl-tRNA
